Caption: Levodopa is deaminated by Clostridium sporogenes. a Full reductive deamination pathway of C. sporogenes is depicted resulting in the full deamination (R-propionic acid) of (non)-proteinogenic aromatic amino acids ((N)PAAAs). The red arrow indicates a disrupted deamination pathway of C. sporogenes, where the dehydratase subunit fldC is mutagenized, resulting in a pool of partially deaminated metabolites (R-lactic acid) by C. sporogenes. b HPLC-ED curves from supernatant of a C. sporogenes batch culture conversion of levodopa (3-(3,4-dihydroxyphenyl)alanine) over time. At the beginning of growth (timepoint 0 h), 100 μM of levodopa (blue) is added to the culture medium; the black line in the chromatogram depicts the control samples. In 24 h, levodopa is completely converted to DHPPA (3-(3,4-dihydroxyphenyl)propionic acid), the deaminated product of levodopa. Other aromatic amino acids from the medium, tryptophan and tyrosine (which are detectable with ED), are converted to the deaminated products IPA (indole-3-propionic acid) and 4-HPPA (3-(4-hydroxyphenyl)propionic acid). c Quantification (n = 3) of levodopa conversion to DHPPA by C. sporogenes wild type (also see Additional File : Table S1). d Analysis of the supernatant of CSΩfldC shows that levodopa is not deaminated to DHPPA but to its intermediate product DHPLA (3-(3,4-dihydroxyphenyl)lactic acid) within 24 h. Tryptophan and tyrosine are converted to their intermediates ILA (indole-3-lactic acid) and 4-HPLA (3-(4-hydroxyphenyl)lactic acid), respectively. e Quantification (n = 3) of levodopa conversion to DHPLA by C. sporogenes ΩfldC (also see Additional File : Table S1). All experiments were performed in 3 independent biological replicates, and means with error bars representing the SEM are depicted
Paper: Gut bacterial deamination of residual levodopa medication for Parkinson’s disease. Sebastiaan P. van Kessel, et al. BMC Biol. 2020;18:137. PMC7574542, F1
Pathway figure: Levodopa is deaminated by Clostridium sporogenes
